Staphylococcus aureus N315 (BioModels MODEL2007150001): Glycine, serine and threonine metabolism
Organism: Staphylococcus aureus
30 reactions and 28 genes.
The model assigns no subsystems; reactions are grouped by the KEGG pathway of their KEGG reaction, so a group may be only a fragment of its pathway.

reaction | equation | compartment | EC | gene rule | PMID
R01388: D-Glycerate:NADP+ 2-oxidoreductase | D-Glycerate + NAD+ <-> Hydroxypyruvate + NADH + H+ | cytosol | 1.1.1.26, 1.1.1.29, 1.1.1.81 | - | -
R01392: D-Glycerate:NADP+ 2-oxidoreductase | D-Glycerate + NADP+ <-> Hydroxypyruvate + NADPH + H+ | cytosol | 1.1.1.79, 1.1.1.81 | - | -
R00585: L-Serine:pyruvate aminotransferase | L-Serine + Pyruvate <-> Hydroxypyruvate + L-Alanine | cytosol | 2.6.1.51 | - | -
R01773: L-Homoserine:NAD+ oxidoreductase | L-Homoserine + NAD+ <-> L-Aspartate 4-semialdehyde + NADH + H+ | cytosol | 1.1.1.3 | SA1164 | -
R01775: L-Homoserine:NADP+ oxidoreductase | L-Homoserine + NADP+ <-> L-Aspartate 4-semialdehyde + NADPH + H+ | cytosol | 1.1.1.3 | SA1164 | -
R02291: L-Aspartate-4-semialdehyde:NADP+ oxidoreductase (phosphorylating) | L-Aspartate 4-semialdehyde + Orthophosphate + NADP+ <-> 4-Phospho-L-aspartate + NADPH + H+ | cytosol | 1.2.1.11 | SA1226 | -
R00480: ATP:L-aspartate 4-phosphotransferase | ATP + L-Aspartate <-> ADP + 4-Phospho-L-aspartate | cytosol | 2.7.2.4 | SA1163 or SA1225 | -
R01025: Choline:(acceptor) 1-oxidoreductase | Choline + Acceptor <-> Betaine aldehyde + Reduced acceptor | cytosol | 1.1.99.1 | SA2405 | -
R02565: p-cumic alcohol:NAD+ oxidoreductase | Betaine aldehyde + NAD+ + H2O <-> Betaine + NADH + H+ | cytosol | 1.2.1.8 | SA2406 | -
R02566: p-Cumic alcohol:NADP+ oxidoreductase | Betaine aldehyde + NADP+ + H2O <-> Betaine + NADPH | cytosol | 1.2.1.8 | SA2406 | -
R01514: ATP:(R)-glycerate 3-phosphotransferase | ATP + D-Glycerate <-> ADP + 3-Phospho-D-glycerate | cytosol | 2.7.1.31 | - | -
R01513: 3-Phospho-D-glycerate:NAD+ 2-oxidoreductase | 3-Phospho-D-glycerate + NAD+ <-> 3-Phosphonooxypyruvate + NADH + H+ | cytosol | 1.1.1.95 | SA1545 | -
R01518: 2-Phospho-D-glycerate 2,3-phosphomutase | 2-Phospho-D-glycerate <-> 3-Phospho-D-glycerate | cytosol | 5.4.2.11, 5.4.2.12 | SA0361 or SA2204 or SA0730 | -
R01771: ATP:L-homoserine O-phosphotransferase | ATP + L-Homoserine <-> ADP + O-Phospho-L-homoserine | cytosol | 2.7.1.39 | SA1166 | -
R01466: O-Phospho-L-homoserine phospho-lyase (adding water) | O-Phospho-L-homoserine + H2O <-> L-Threonine + Orthophosphate | cytosol | 4.2.3.1 | SA1165 | -
R01465: L-Threonine:NAD+ oxidoreductase | L-Threonine + NAD+ <-> L-2-Amino-3-oxobutanoic acid + NADH + H+ | cytosol | 1.1.1.103 | - | -
R00371: Succinyl-CoA:glycine C-succinyl-transferase(decarboxylating) | Acetyl-CoA + Glycine <-> CoA + L-2-Amino-3-oxobutanoic acid | cytosol | 2.3.1.29 | SA0508 | -
R00751: L-Threonine acetaldehyde-lyase | L-Threonine <-> Glycine + Acetaldehyde | cytosol | 4.1.2.5, 4.1.2.48 | SA1154 | -
R03425: glycine:lipoylprotein oxidoreductase (decarboxylating and | Glycine + Lipoylprotein <-> [Protein]-S8-aminomethyldihydrolipoyllysine + CO2 | cytosol | 1.4.4.2 | SA1365 or SA1366 | -
R04125: S-aminomethyldihydrolipoylprotein:(6S)-tetrahydrofolate | Tetrahydrofolate + [Protein]-S8-aminomethyldihydrolipoyllysine <-> 5,10-Methylenetetrahydrofolate + Ammonia + Dihydrolipoylprotein | cytosol | 2.1.2.10 | SA1367 | -
R00945: 5,10-Methylenetetrahydrofolate:glycine hydroxymethyltransferase | 5,10-Methylenetetrahydrofolate + Glycine + H2O <-> Tetrahydrofolate + L-Serine | cytosol | 2.1.2.1 | SA1915 | -
R00582: L-O-Phosphoserine phosphohydrolase | O-Phospho-L-serine + H2O <-> L-Serine + Orthophosphate | cytosol | 3.1.3.3 | SA1872 | -
R02722: L-Serine hydro-lyase (adding indoleglycerol-phosphate) | L-Serine + Indoleglycerol phosphate <-> L-Tryptophan + D-Glyceraldehyde 3-phosphate + H2O | cytosol | 4.2.1.20 | SA1204 or SA1205 | -
R00220: L-serine ammonia-lyase | L-Serine <-> Pyruvate + Ammonia | cytosol | 4.3.1.17, 4.3.1.19 | SA2318 or SA2319 or SA1271 or SA1866 | -
R00589: L-2-Amino-3-hydroxypropionic acid racemase | L-Serine <-> D-Serine | cytosol | 5.1.1.10, 5.1.1.18 | - | -
R03815: dihydrolipoylprotein:NAD+ oxidoreductase | Dihydrolipoylprotein + NAD+ <-> Lipoylprotein + NADH + H+ | cytosol | 1.8.1.4 | SA0946 or SA1349 | -
R00372: Glycine:2-oxoglutarate aminotransferase | Glycine + 2-Oxoglutarate <-> Glyoxylate + L-Glutamate | cytosol | 2.6.1.4, 2.6.1.44 | - | -
R06171: L-Allothreonine acetaldehyde-lyase | L-Allothreonine <-> Glycine + Acetaldehyde | cytosol | 4.1.2.48, 4.1.2.49 | SA1154 | -
R00996: L-threonine ammonia-lyase | L-Threonine <-> 2-Oxobutanoate + Ammonia | cytosol | 4.3.1.19 | SA1271 or SA1866 | -
R01001: L-Cystathionine Lysteine-lyase (deaminating) | L-Cystathionine + H2O <-> L-Cysteine + Ammonia + 2-Oxobutanoate | cytosol | 4.4.1.1 | SA0419 | -

Genes: SA1164, SA1545, SA2405, SA1226, SA2406, SA1365, SA1366, SA0946, SA1349, SA1367, SA1915, SA0508, SA1166, SA1163, SA1225, SA1872, SA1154, SA1204, SA1205, SA1165, SA2318, SA2319, SA1271, SA1866, SA0419, SA0361, SA2204, SA0730